Bleomycin
Homo sapiens, Comparative Toxicogenomics Database, MeSH D001761

Bleomycin results in increased expression of mRNA:
- CCL8, CSF2, CXCL1, IL1A, IL1B, IL6, MMP3 (PMID 28299617)
- KLHL42, MEPCE, TMEM250, TMEM87A, ZFX (PMID 33770205)
- CXCL8, HBEGF, MMP1, MUC5AC (PMID 18684396)
- ACTA2, FN1, TGFB1 (PMID 35267148)
- CDKN1A, NFKBIZ (PMID 32554301)
- SMAD2, TNF (PMID 37898439)
- CTSS (PMID 19101991)
- TP53 (PMID 26800624)
- VIM (PMID 37778983)

Bleomycin results in decreased expression of mRNA:
- CCDC144NL, CEMIP2, ERRFI1, HMCES, LIPH, MXI1, MYO1E, SMIM14, ST3GAL5, TENT4B, TMCC3, TUBB2A, UGCG, YES1 (PMID 33770205)
- CDH1, KRT8 (PMID 37778983)
- CAV1 (PMID 37898439)
- SOCS1 (PMID 17374387)

Bleomycin results in increased expression of protein:
- CSF2, CXCL2, CXCL8, IL6, MMP1 (PMID 18684396)
- CAT, SOD1, SOD2 (PMID 8317554)
- ACTA2, VIM (PMID 35267148)
- H2AX (PMID 25130544)
- KEAP1 (PMID 37778983)
- NFKBIZ (PMID 28299617)
- TGFB1 (PMID 37898439)

Bleomycin results in increased phosphorylation of protein:
- ATM, CHEK2, SMC1A, TP53, TRIM28 (PMID 24933654)
- GSK3B (PMID 19429264)
- RELA (PMID 37778983)
- SMAD2 (PMID 37898439)

Bleomycin results in increased secretion of protein:
- IL10, IL1B, IL4, NOS2 (PMID 37898439)
- CXCL8, TNF (PMID 37778983)
- IL6 (PMID 28299617)

Bleomycin results in decreased expression of protein:
- CDH1, KRT8, NFE2L2 (PMID 37778983)
- CAV1 (PMID 37898439)

Bleomycin results in increased activity of protein:
- GLB1 (PMID 32554301)
- RELA (PMID 28299617)

Bleomycin affects the expression of mRNA:
- IL1B (PMID 8473757)

Interactions in context:
- Ephedrine inhibits the reaction [Bleomycin results in increased expression of ACTA2 mRNA] (PMID 37778983)
- Ephedrine inhibits the reaction [Bleomycin results in increased expression of ACTA2 protein] (PMID 37778983)
- yupingfeng inhibits the reaction [Bleomycin results in increased expression of ACTA2 mRNA] (PMID 37898439)
- yupingfeng inhibits the reaction [Bleomycin results in increased expression of ACTA2 protein] (PMID 37898439)
- 2-morpholin-4-yl-6-thianthren-1-yl-pyran-4-one inhibits the reaction [Bleomycin promotes the reaction [Resveratrol results in increased phosphorylation of ATM protein]] (PMID 24933654)
- 2-morpholin-4-yl-6-thianthren-1-yl-pyran-4-one inhibits the reaction [Bleomycin results in increased phosphorylation of ATM protein] (PMID 24933654)
- 2-morpholin-4-yl-6-thianthren-1-yl-pyran-4-one inhibits the reaction [Resveratrol promotes the reaction [Bleomycin results in increased phosphorylation of ATM protein]] (PMID 24933654)
- Bleomycin promotes the reaction [Resveratrol results in increased phosphorylation of ATM protein] (PMID 24933654)
- Resveratrol promotes the reaction [Bleomycin results in increased phosphorylation of ATM protein] (PMID 24933654)
- [Polyphenols co-treated with Bleomycin] results in increased expression of BCL2 mRNA (PMID 26800624)
- [Tea co-treated with Bleomycin] results in increased expression of BCL2 mRNA (PMID 26800624)
- BIRC2 protein results in decreased susceptibility to Bleomycin (PMID 10815900)
- BLMH gene polymorphism affects the susceptibility to Bleomycin (PMID 12082022)
- [Polyphenols co-treated with Bleomycin] results in increased expression of CASP3 mRNA (PMID 26800624)
- [Tea co-treated with Bleomycin] results in increased expression of CASP3 mRNA (PMID 26800624)
- [Polyphenols co-treated with Bleomycin] results in increased expression of CASP8 mRNA (PMID 26800624)
- [Tea co-treated with Bleomycin] results in increased expression of CASP8 mRNA (PMID 26800624)
- [Polyphenols co-treated with Bleomycin] results in increased expression of CASP9 mRNA (PMID 26800624)
- [Tea co-treated with Bleomycin] results in increased expression of CASP9 mRNA (PMID 26800624)
- CAT protein results in increased susceptibility to Bleomycin (PMID 10751631)
- IL1A protein promotes the reaction [Bleomycin results in increased expression of CAT protein] (PMID 8317554)
- IL1B protein promotes the reaction [Bleomycin results in increased expression of CAT protein] (PMID 8317554)
- TNF protein promotes the reaction [Bleomycin results in increased expression of CAT protein] (PMID 8317554)
- yupingfeng inhibits the reaction [Bleomycin results in decreased expression of CAV1 mRNA] (PMID 37898439)
- yupingfeng inhibits the reaction [Bleomycin results in decreased expression of CAV1 protein] (PMID 37898439)
- 5,7-dihydroxy-6-methoxy-2-phenylchromen-4-one inhibits the reaction [Bleomycin results in increased expression of CCL8 mRNA] (PMID 32554301)
- Apigenin inhibits the reaction [Bleomycin results in increased expression of CCL8 mRNA] (PMID 32554301)
- methyl caffeate inhibits the reaction [Bleomycin results in increased expression of CCL8 mRNA] (PMID 28299617)
- Ephedrine inhibits the reaction [Bleomycin results in decreased expression of CDH1 mRNA] (PMID 37778983)
- Ephedrine inhibits the reaction [Bleomycin results in decreased expression of CDH1 protein] (PMID 37778983)
- Resveratrol promotes the reaction [Bleomycin results in increased phosphorylation of CHEK2 protein] (PMID 24933654)
- MIR101-1 mRNA inhibits the reaction [Bleomycin results in increased expression of COL1A1 mRNA] (PMID 28726637)
- MIR101-1 mRNA inhibits the reaction [Bleomycin results in increased expression of COL3A1 mRNA] (PMID 28726637)
- 5,7-dihydroxy-6-methoxy-2-phenylchromen-4-one inhibits the reaction [Bleomycin results in increased expression of CSF2 mRNA] (PMID 32554301)
- Apigenin inhibits the reaction [Bleomycin results in increased expression of CSF2 mRNA] (PMID 32554301)
- methyl caffeate inhibits the reaction [Bleomycin results in increased expression of CSF2 mRNA] (PMID 28299617)
- 5,7-dihydroxy-6-methoxy-2-phenylchromen-4-one inhibits the reaction [Bleomycin results in increased expression of CXCL1 mRNA] (PMID 32554301)
- Apigenin inhibits the reaction [Bleomycin results in increased expression of CXCL1 mRNA] (PMID 32554301)
- 5,7-dihydroxy-6-methoxy-2-phenylchromen-4-one inhibits the reaction [Bleomycin results in increased expression of CXCL8 mRNA] (PMID 32554301)
- Apigenin inhibits the reaction [Bleomycin results in increased expression of CXCL8 mRNA] (PMID 32554301)
- [Bleomycin co-treated with SFTPA1 protein polymorphism] results in increased expression of CXCL8 protein (PMID 14617519)
- [Bleomycin co-treated with SFTPA2 protein polymorphism] results in increased expression of CXCL8 protein (PMID 14617519)
- Ephedrine inhibits the reaction [Bleomycin results in increased secretion of CXCL8 protein] (PMID 37778983)
- methyl caffeate inhibits the reaction [Bleomycin results in increased expression of CXCL8 mRNA] (PMID 28299617)
- DNMT1 protein affects the susceptibility to Bleomycin (PMID 17991895)
- MIR101-1 mRNA inhibits the reaction [Bleomycin results in increased expression of FZD6 mRNA] (PMID 28726637)
- [2-(4-morpholinyl)-8-phenyl-4H-1-benzopyran-4-one results in decreased phosphorylation of GSK3B protein] which results in decreased susceptibility to Bleomycin (PMID 19429264)
- [Bleomycin results in increased phosphorylation of GSK3B protein] inhibits the reaction [GSK3B protein binds to and results in increased stability of NFKBIA protein] (PMID 19429264)
- yupingfeng inhibits the reaction [Bleomycin results in increased secretion of IL10 protein] (PMID 37898439)
- 5,7-dihydroxy-6-methoxy-2-phenylchromen-4-one inhibits the reaction [Bleomycin results in increased expression of IL1A mRNA] (PMID 32554301)
- Apigenin inhibits the reaction [Bleomycin results in increased expression of IL1A mRNA] (PMID 32554301)
- IL1A protein promotes the reaction [Bleomycin results in increased expression of SOD1 protein] (PMID 8317554)
- IL1A protein promotes the reaction [Bleomycin results in increased expression of SOD2 protein] (PMID 8317554)
- methyl caffeate inhibits the reaction [Bleomycin results in increased expression of IL1A mRNA] (PMID 28299617)
- 5,7-dihydroxy-6-methoxy-2-phenylchromen-4-one inhibits the reaction [Bleomycin results in increased expression of IL1B mRNA] (PMID 32554301)
- Apigenin inhibits the reaction [Bleomycin results in increased expression of IL1B mRNA] (PMID 32554301)
- IL1B protein promotes the reaction [Bleomycin results in increased expression of SOD1 protein] (PMID 8317554)
- IL1B protein promotes the reaction [Bleomycin results in increased expression of SOD2 protein] (PMID 8317554)
- methyl caffeate inhibits the reaction [Bleomycin results in increased expression of IL1B mRNA] (PMID 28299617)
- yupingfeng inhibits the reaction [Bleomycin results in increased secretion of IL1B protein] (PMID 37898439)
- yupingfeng inhibits the reaction [Bleomycin results in increased secretion of IL4 protein] (PMID 37898439)
- 5,7-dihydroxy-6-methoxy-2-phenylchromen-4-one inhibits the reaction [Bleomycin results in increased expression of IL6 mRNA] (PMID 32554301)
- Apigenin inhibits the reaction [Bleomycin results in increased expression of IL6 mRNA] (PMID 32554301)
- astragalin inhibits the reaction [Bleomycin results in increased secretion of IL6 protein] (PMID 28299617)
- aurantio-obtusin inhibits the reaction [Bleomycin results in increased secretion of IL6 protein] (PMID 28299617)
- caffeic acid inhibits the reaction [Bleomycin results in increased secretion of IL6 protein] (PMID 28299617)
- eleutheroside E inhibits the reaction [Bleomycin results in increased secretion of IL6 protein] (PMID 28299617)
- Ephedrine inhibits the reaction [Bleomycin results in increased secretion of IL6 protein] (PMID 37778983)
- linarin inhibits the reaction [Bleomycin results in increased secretion of IL6 protein] (PMID 28299617)
- methyl caffeate inhibits the reaction [Bleomycin results in increased expression of IL6 mRNA] (PMID 28299617)
- methyl caffeate inhibits the reaction [Bleomycin results in increased secretion of IL6 protein] (PMID 28299617)
- rhoifolin inhibits the reaction [Bleomycin results in increased secretion of IL6 protein] (PMID 28299617)
- scoparone inhibits the reaction [Bleomycin results in increased secretion of IL6 protein] (PMID 28299617)
- Ephedrine inhibits the reaction [Bleomycin results in increased expression of KEAP1 protein] (PMID 37778983)
- Ephedrine inhibits the reaction [Bleomycin results in decreased expression of KRT8 mRNA] (PMID 37778983)
- Ephedrine inhibits the reaction [Bleomycin results in decreased expression of KRT8 protein] (PMID 37778983)
- MIR101-1 mRNA inhibits the reaction [Bleomycin results in increased expression of NFATC2 mRNA] (PMID 28726637)
- MIR101-1 mRNA inhibits the reaction [Bleomycin results in increased expression of TGFBR1 mRNA] (PMID 28726637)
- 5,7-dihydroxy-6-methoxy-2-phenylchromen-4-one inhibits the reaction [Bleomycin results in increased expression of MMP3 mRNA] (PMID 32554301)
- Apigenin inhibits the reaction [Bleomycin results in increased expression of MMP3 mRNA] (PMID 32554301)
- methyl caffeate inhibits the reaction [Bleomycin results in increased expression of MMP3 mRNA] (PMID 28299617)
- Ephedrine inhibits the reaction [Bleomycin results in decreased expression of NFE2L2 protein] (PMID 37778983)
- 5,7-dihydroxy-6-methoxy-2-phenylchromen-4-one inhibits the reaction [Bleomycin results in increased expression of NFKBIZ mRNA] (PMID 32554301)
- methyl caffeate inhibits the reaction [Bleomycin results in increased expression of NFKBIZ protein] (PMID 28299617)
- yupingfeng inhibits the reaction [Bleomycin results in increased secretion of NOS2 protein] (PMID 37898439)
- Berberine inhibits the reaction [Bleomycin binds to PPARG protein] (PMID 29408570)
- Ephedrine inhibits the reaction [Bleomycin results in increased phosphorylation of RELA protein] (PMID 37778983)
- methyl caffeate inhibits the reaction [Bleomycin results in increased activity of RELA protein] (PMID 28299617)
- [Bleomycin co-treated with SFTPA1 protein polymorphism] results in increased expression of TNF protein (PMID 14617519)
- Bleomycin promotes the reaction [[SFTPA1 protein binds to SFTPA2 protein] which results in increased expression of TNF protein] (PMID 14617519)
- calfactant inhibits the reaction [Bleomycin promotes the reaction [[SFTPA1 protein binds to SFTPA2 protein] which results in increased expression of TNF protein]] (PMID 14617519)
- [Bleomycin co-treated with SFTPA2 protein polymorphism] results in increased expression of TNF protein (PMID 14617519)
- Ozone inhibits the reaction [[Bleomycin co-treated with SFTPA2 protein polymorphism] results in increased expression of TNF protein] (PMID 14617519)
- Bleomycin inhibits the reaction [SLCO2B1 protein results in increased uptake of Cascade Blue] (PMID 30863990)
- yupingfeng inhibits the reaction [Bleomycin results in increased expression of SMAD2 mRNA] (PMID 37898439)
- yupingfeng inhibits the reaction [Bleomycin results in increased phosphorylation of SMAD2 protein] (PMID 37898439)
- TNF protein promotes the reaction [Bleomycin results in increased expression of SOD1 protein] (PMID 8317554)
- TNF protein promotes the reaction [Bleomycin results in increased expression of SOD2 protein] (PMID 8317554)
- TAPBP protein affects the susceptibility to Bleomycin (PMID 38992170)
- yupingfeng inhibits the reaction [Bleomycin results in increased expression of TGFB1 mRNA] (PMID 37898439)
- yupingfeng inhibits the reaction [Bleomycin results in increased expression of TGFB1 protein] (PMID 37898439)
- Ephedrine inhibits the reaction [Bleomycin results in increased secretion of TNF protein] (PMID 37778983)
- yupingfeng inhibits the reaction [Bleomycin results in increased expression of TNF mRNA] (PMID 37898439)
- 2-morpholin-4-yl-6-thianthren-1-yl-pyran-4-one inhibits the reaction [Bleomycin promotes the reaction [Resveratrol results in increased phosphorylation of TP53 protein]] (PMID 24933654)
- 2-morpholin-4-yl-6-thianthren-1-yl-pyran-4-one inhibits the reaction [Bleomycin results in increased phosphorylation of TP53 protein] (PMID 24933654)
- 2-morpholin-4-yl-6-thianthren-1-yl-pyran-4-one inhibits the reaction [Resveratrol promotes the reaction [Bleomycin results in increased phosphorylation of TP53 protein]] (PMID 24933654)
- Bleomycin promotes the reaction [Polyphenols results in increased expression of TP53 mRNA] (PMID 26800624)
- Bleomycin promotes the reaction [Resveratrol results in increased phosphorylation of TP53 protein] (PMID 24933654)
- Bleomycin promotes the reaction [Tea results in increased expression of TP53 mRNA] (PMID 26800624)
- Polyphenols promotes the reaction [Bleomycin results in increased expression of TP53 mRNA] (PMID 26800624)
- Resveratrol promotes the reaction [Bleomycin results in increased phosphorylation of TP53 protein] (PMID 24933654)
- Tea promotes the reaction [Bleomycin results in increased expression of TP53 mRNA] (PMID 26800624)
- TP53 protein results in increased susceptibility to Bleomycin (PMID 20135637)
- Ephedrine inhibits the reaction [Bleomycin results in increased expression of VIM mRNA] (PMID 37778983)
- Ephedrine inhibits the reaction [Bleomycin results in increased expression of VIM protein] (PMID 37778983)
- XRCC1 gene polymorphism affects the susceptibility to Bleomycin (PMID 12082022)
- XRCC1 results in decreased susceptibility to Bleomycin (PMID 20705543)
- XRCC5 protein affects the susceptibility to Bleomycin (PMID 12384553)

Effects on cell and tissue processes:
- Bleomycin promotes the reaction [Tobacco Smoke Pollution results in increased activation of protein kinase B activity], in Pleura, Epithelial Cells, Cell Line (PMID 30572104)
- Bleomycin results in increased activation of protein kinase B activity, in Pleura, Epithelial Cells, Cell Line (PMID 30572104)
- Tobacco Smoke Pollution promotes the reaction [Bleomycin results in increased activation of protein kinase B activity], in Pleura, Epithelial Cells, Cell Line (PMID 30572104)
- Bleomycin promotes the reaction [Polyphenols results in increased apoptotic process], in Cervix Uteri, Cell Line, Tumor (PMID 26800624)
- Bleomycin promotes the reaction [Tea results in increased apoptotic process], in Cervix Uteri, Cell Line, Tumor (PMID 26800624)
- Bleomycin results in increased apoptotic process, in Cervix Uteri, Cell Line, Tumor (PMID 26800624)
- Polyphenols promotes the reaction [Bleomycin results in increased apoptotic process], in Cervix Uteri, Cell Line, Tumor (PMID 26800624)
- Tea promotes the reaction [Bleomycin results in increased apoptotic process], in Cervix Uteri, Cell Line, Tumor (PMID 26800624)
- Bleomycin results in decreased cell cycle, in HeLa Cells (PMID 6449284)
- Caffeine inhibits the reaction [Bleomycin results in decreased cell cycle], in HeLa Cells (PMID 6449284)
- Bleomycin affects the reaction [honokiol results in increased cell death], in A549 Cells (PMID 28067485)
- Bleomycin promotes the reaction [honokiol results in increased cell death], in Pancreas, Cell Line, Tumor (PMID 28067485)
- Bleomycin promotes the reaction [honokiol results in increased cell death], in Skin, Cell Line, Tumor (PMID 28067485)
- Bleomycin promotes the reaction [honokiol results in increased cell death], in MCF-7 Cells (PMID 28067485)
- Bleomycin results in increased cell death, in Pancreas, Cell Line, Tumor (PMID 28067485)
- Bleomycin results in increased cell death, in A549 Cells (PMID 28067485)
- Bleomycin results in increased cell death, in MCF-7 Cells (PMID 28067485)
- Bleomycin results in increased cell death, in Skin, Cell Line, Tumor (PMID 28067485)
- honokiol affects the reaction [Bleomycin results in increased cell death], in A549 Cells (PMID 28067485)
- honokiol promotes the reaction [Bleomycin results in increased cell death], in Pancreas, Cell Line, Tumor (PMID 28067485)
- honokiol promotes the reaction [Bleomycin results in increased cell death], in Skin, Cell Line, Tumor (PMID 28067485)
- honokiol promotes the reaction [Bleomycin results in increased cell death], in MCF-7 Cells (PMID 28067485)
- Bleomycin affects cell population proliferation, in Foreskin, Cells, Cultured (PMID 32554301)
- [Bleomycin affects cell population proliferation] which results in decreased uptake of Bromodeoxyuridine, in Foreskin, Cells, Cultured (PMID 32554301)
- Bleomycin results in increased cellular response to DNA damage stimulus, in HL-60 Cells (PMID 25130544)
- Bleomycin results in increased cellular senescence, in Foreskin, Cells, Cultured (PMID 32554301)
- [Bleomycin results in increased cellular senescence] which results in increased expression of CXCL8 protein, in Foreskin, Cells, Cultured (PMID 32554301)
- [Bleomycin results in increased cellular senescence] which results in increased expression of IL1B protein, in Foreskin, Cells, Cultured (PMID 32554301)
- Bleomycin results in increased micronucleus organization, in Kidney, Cell Line, Tumor (PMID 33219891)
- Bleomycin results in increased negative regulation of cell growth, in Epithelial Cells, Lung (PMID 37778983)
- Ephedrine inhibits the reaction [Bleomycin results in increased negative regulation of cell growth], in Epithelial Cells, Lung (PMID 37778983)
- Bleomycin results in increased negative regulation of G2/M transition of mitotic cell cycle, in A549 Cells (PMID 31170432)
- Bleomycin results in increased positive regulation of cellular senescence, in Foreskin, Fibroblasts, Cell Line (PMID 28299617)
- Bleomycin results in increased positive regulation of epithelial to mesenchymal transition, in A549 Cells (PMID 31170432)
- Bleomycin results in increased positive regulation of inflammatory response, in Epithelial Cells, Lung (PMID 37778983)
- Ephedrine inhibits the reaction [Bleomycin results in increased positive regulation of inflammatory response], in Epithelial Cells, Lung (PMID 37778983)
- Bleomycin promotes the reaction [Tobacco Smoke Pollution results in increased positive regulation of pathway-restricted SMAD protein phosphorylation], in Pleura, Epithelial Cells, Cell Line (PMID 30572104)
- Bleomycin results in increased positive regulation of pathway-restricted SMAD protein phosphorylation, in Pleura, Epithelial Cells, Cell Line (PMID 30572104)
- Tobacco Smoke Pollution promotes the reaction [Bleomycin results in increased positive regulation of pathway-restricted SMAD protein phosphorylation], in Pleura, Epithelial Cells, Cell Line (PMID 30572104)
- Bleomycin results in increased positive regulation of reactive oxygen species biosynthetic process, in Epithelial Cells, Lung (PMID 37778983)
- Ephedrine inhibits the reaction [Bleomycin results in increased positive regulation of reactive oxygen species biosynthetic process], in Epithelial Cells, Lung (PMID 37778983)
- Bleomycin inhibits the reaction [Polyphenols results in decreased reactive oxygen species biosynthetic process], in Cervix Uteri, Cell Line, Tumor (PMID 26800624)
- Bleomycin inhibits the reaction [Tea results in decreased reactive oxygen species biosynthetic process], in Cervix Uteri, Cell Line, Tumor (PMID 26800624)
- Bleomycin results in increased reactive oxygen species biosynthetic process, in Cervix Uteri, Cell Line, Tumor (PMID 26800624)
- Polyphenols inhibits the reaction [Bleomycin results in increased reactive oxygen species biosynthetic process], in Cervix Uteri, Cell Line, Tumor (PMID 26800624)
- Tea inhibits the reaction [Bleomycin results in increased reactive oxygen species biosynthetic process], in Cervix Uteri, Cell Line, Tumor (PMID 26800624)
